Dscam (MGI:MGI:1196281)
GO-CAM causal activity model. Organism: Mus musculus.

Annotated activities:
- Dscam acts causally upstream of or within locomotory behavior [mutant phenotype: PMID 18216855]
- Dscam acts causally upstream of or within post-embryonic retina morphogenesis in camera-type eye [mutant phenotype: PMID 18216855]
- Dscam acts causally upstream of or within dendrite morphogenesis (occurs in retina inner plexiform layer; occurs in amacrine cell) [mutant phenotype: PMID 18216855]
- Dscam acts causally upstream of or within dendrite morphogenesis (occurs in amacrine cell; occurs in retina ganglion cell layer) [mutant phenotype: PMID 18216855]